Regulated entity: MNT
Type: protein
Organism: Homo sapiens
Identifier: Q99583
Protein name: Max-binding protein MNT

Curated causal relations that act on it:
MAX (Protein max) up-regulates the activity of MNT by binding.
  Evidence (PMID 7954804; Homo sapiens; 2): the role MAX plays in transcription is thought to be primarily as a cofactor for DNA binding. In this capacity, however, it appears to be essential for most, if not all, the known biological activities of MYC. MAX also functions as a cofactor for DNA binding for a group of bHLHZip proteins related to MYC, including MNT, MXD1-4 (formerly Mad1, Mxi1, Mad3 and Mad4), and MGA. Like MYC, these proteins do not homodimerize and appear to be incapable of binding DNA on their own, but when bound to MAX, they recognize E-box sequences.